Target: AGK
Organism: Homo sapiens
Identifier: Q53H12
Protein name: Acylglycerol kinase, mitochondrial

Regulation collected from pathway and interaction resources:
HCK (Tyrosine-protein kinase HCK) acts on AGK [HPRD, PhosphoPoint, SPIKE; PMID 16169070]
AR (Androgen receptor) regulates transcription of AGK [HTRIdb; PMID 20610535]
Binding partners, no direction known: PDLIM1 [HPRD, SPIKE; PMID 16169070]; SNX4 [HPRD, SPIKE; PMID 16169070]

Intercellular roles and location: intracellular